Phenanthroviridone aglycon (cpd09191) in ModelSEED biochemistry

formula C20H12NO6R, charge 0, mass 305.0; SMILES *[C@H]1C(=O)OC2c3cc(C)cc(O)c3C3=C(C(=O)c4c(O)cccc4C3=O)N21

KEGG C12439

Formed in:
- Dehydrorabelomycin <=> Phenanthroviridone aglycon (rxn04504)
- Dehydrorabelomycin + L-Amino acid <=> CO2 + Phenanthroviridone aglycon (rxn12012)
Consumed in:
- Phenanthroviridone aglycon <=> Jadomycin B (rxn04505, EC 2.4.1.-)